Folate Metabolism
Source: PathBank, through Pathway Commons. Organism: Homo sapiens.
These relations were computed from reaction records, so a cited paper may support only one of the underlying steps.

Binary relations derived from the pathway's reactions:
- ALDH1L1 catalyses a step that precedes the step catalysed by DHFR [PMID 2733692, 6504041]; FPGS [PMID 2733692, 10777604]; FTCD [PMID 2733692, 12815595, 18848533]; MTHFD1, MTHFD1L.
- DHFR catalyses a step that precedes the step catalysed by FPGS [PMID 6504041, 10777604]; FTCD [PMID 6323448, 6504041, 12815595]; MTHFD1L [PMID 6323448, 16171773]; MTHFD1 [PMID 1881876, 6323448, 6504041].
- FTCD catalyses a step that precedes the step catalysed by DHFR, MTHFD1L, MTHFD2; FPGS [PMID 1409616, 7901203, 8662720, 10773664, 10777604, 12815595]; MTHFD1 [PMID 1881876, 2786332, 12815595, 14697341].
- MTFMT catalyses a step that precedes the step catalysed by MTHFD1L [PMID 12937168, 16171773, 19948730, 21907147]; MTHFD1.
- MTHFD1 catalyses a step that precedes the step catalysed by ALDH1L1 [PMID 1881876, 2733692, 2786332, 3053686, 3871768, 18848533 and 2 more]; FTCD [PMID 12815595]; MTFMT; MTHFD2 [PMID 1881876, 8218174, 12937168, 18804703]; MTHFR [PMID 3053686, 3871768, 7726158].
- MTHFD1L catalyses a step that precedes the step catalysed by ALDH1L1 [PMID 16171773, 18848533]; MTFMT [PMID 12937168, 16171773, 19948730, 21907147]; MTHFD1 [PMID 1881876, 16171773]; MTHFD2 [PMID 8218174, 12937168, 16171773, 18804703].
- MTHFD2 catalyses a step that precedes the step catalysed by ALDH1L1, FTCD; MTFMT [PMID 8218174, 21163947, 21907147, 24733394]; MTHFD1 [PMID 1881876, 8218174, 12937168, 18804703].
- MTHFS catalyses a step that precedes the step catalysed by FTCD, MTHFD2; MTHFD1 [PMID 1881876, 2786332, 3053686, 3801490, 3871768, 8522195 and 1 more].
- SLC46A1 catalyses a step that precedes the step catalysed by DHFR [PMID 2248959, 6323448, 8662720, 17129779].
- Each of water, hydron is consumed under control of MTHFD1, MTHFD2.
- Each of ATP, formic acid is consumed under control of MTHFD1, MTHFD1L.
- dihydrofolic acid is consumed under control of DHFR.
- (6R)-5,10-methylenetetrahydrofolate(2-) is consumed under control of FTCD, MTHFR; MTHFD1 [PMID 2786332, 8218174, 12937168]; MTHFD2 [PMID 8218174, 12937168].
- 10-formyltetrahydrofolic acid is consumed under control of ALDH1L1, MTFMT, MTHFD1, MTHFD2.
- Each of 5-formimidoyltetrahydrofolic acid, ammonia is consumed under control of FTCD.
- L-glutamic acid is consumed under control of FPGS, FTCD.
- NADH is consumed under control of MTHFR.
- 5,6,7,8-tetrahydrofolic acid is consumed under control of DHFR, FPGS, MTHFD1, MTHFD1L.
- Oxisterigmatocystin D is consumed under control of FTCD, MTHFS.
- folic acid is consumed under control of DHFR [PMID 2248959, 6323448].
- 5,6,7,8-tetrahydrofolyl-L-glutamic acid is consumed under control of GGH.
- tetrahydrofolyl-poly(glutamic acid) macromolecule is consumed under control of FPGS.
- water is used to produce 10-formyltetrahydrofolic acid, hydron.
- hydron is used to produce (6R)-5,10-methylenetetrahydrofolate(2-), water.
- Each of ATP, formic acid is used to produce 10-formyltetrahydrofolic acid, ADP, phosphate(3-).
- dihydrofolic acid is used to produce 5,6,7,8-tetrahydrofolic acid, folic acid.
- (6R)-5,10-methylenetetrahydrofolate(2-) is used to produce 10-formyltetrahydrofolic acid, 5-formimidoyltetrahydrofolic acid, NAD(+), hydron; 5-methyltetrahydrofolic acid [PMID 1119805, 2383427].
- 10-formyltetrahydrofolic acid is used to produce (6R)-5,10-methylenetetrahydrofolate(2-), 5,6,7,8-tetrahydrofolic acid, water.
- 5-formimidoyltetrahydrofolic acid is used to produce (6R)-5,10-methylenetetrahydrofolate(2-), ammonia.
- L-glutamic acid is used to produce 5,6,7,8-tetrahydrofolic acid, 5,6,7,8-tetrahydrofolyl-L-glutamic acid, N-formyl-L-glutamic acid, tetrahydrofolyl-poly(glutamic acid) macromolecule.
- ammonia is used to produce 5-formimidoyltetrahydrofolic acid.
- NADH is used to produce 5-methyltetrahydrofolic acid, NAD(+).
- 5,6,7,8-tetrahydrofolic acid is used to produce 10-formyltetrahydrofolic acid, ADP, dihydrofolic acid, phosphate(3-), tetrahydrofolyl-poly(glutamic acid) macromolecule.
- Oxisterigmatocystin D is used to produce (6R)-5,10-methylenetetrahydrofolate(2-), 5,6,7,8-tetrahydrofolic acid, N-formyl-L-glutamic acid.
- folic acid is used to produce dihydrofolic acid.
- 5,6,7,8-tetrahydrofolyl-L-glutamic acid is used to produce L-glutamic acid, tetrahydrofolyl-poly(glutamic acid) macromolecule.
- tetrahydrofolyl-poly(glutamic acid) macromolecule is used to produce 5,6,7,8-tetrahydrofolyl-L-glutamic acid.
- Each of ALDH1L1, MTFMT controls production of 5,6,7,8-tetrahydrofolic acid.
- DHFR controls production of 5,6,7,8-tetrahydrofolic acid, dihydrofolic acid; folic acid [PMID 21310277].
- FPGS controls production of 5,6,7,8-tetrahydrofolyl-L-glutamic acid; tetrahydrofolyl-poly(glutamic acid) macromolecule [PMID 1409616, 8662720].
- FTCD controls production of (6R)-5,10-methylenetetrahydrofolate(2-), 5,6,7,8-tetrahydrofolic acid, N-formyl-L-glutamic acid, ammonia; 5-formimidoyltetrahydrofolic acid [PMID 7901203, 10773664, 12815595].
- GGH controls production of L-glutamic acid, tetrahydrofolyl-poly(glutamic acid) macromolecule.
- MTHFD1 controls production of 10-formyltetrahydrofolic acid, ADP, hydron, phosphate(3-), water; (6R)-5,10-methylenetetrahydrofolate(2-) [PMID 2786332, 8218174, 12937168].
- MTHFD1L controls production of 10-formyltetrahydrofolic acid, ADP, phosphate(3-).
- MTHFD2 controls production of 10-formyltetrahydrofolic acid, hydron, water; (6R)-5,10-methylenetetrahydrofolate(2-) [PMID 8218174, 12937168].
- MTHFR controls production of 5-methyltetrahydrofolic acid [PMID 7647779, 9719624]; NAD(+).
- MTHFS controls production of (6R)-5,10-methylenetetrahydrofolate(2-).
- water reacts with (6R)-5,10-methylenetetrahydrofolate(2-).
- hydron reacts with 10-formyltetrahydrofolic acid.
- ATP reacts with 5,6,7,8-tetrahydrofolic acid, formic acid.
- (6R)-5,10-methylenetetrahydrofolate(2-) reacts with NADH, ammonia.
- L-glutamic acid reacts with 5,6,7,8-tetrahydrofolic acid, Oxisterigmatocystin D, tetrahydrofolyl-poly(glutamic acid) macromolecule.
- 5,6,7,8-tetrahydrofolic acid reacts with formic acid.
- SLC46A1 controls transport of the chemical folic acid [PMID 8662720, 17129779].

Genes (12): ALDH1L1, DHFR, FPGS, FTCD, GGH, MTFMT, MTHFD1, MTHFD1L, MTHFD2, MTHFR, MTHFS, SLC46A1
Small molecules (21): (6R)-5,10-methylenetetrahydrofolate(2-); 10-formyltetrahydrofolic acid; 5,6,7,8-tetrahydrofolic acid; 5,6,7,8-tetrahydrofolyl-L-glutamic acid; 5-formimidoyltetrahydrofolic acid; 5-methyltetrahydrofolic acid; ADP; ATP; L-glutamic acid; N-formyl-L-glutamic acid; NAD(+); NADH; Oxisterigmatocystin D; ammonia; dihydrofolic acid; folic acid; formic acid; hydron; phosphate(3-); tetrahydrofolyl-poly(glutamic acid) macromolecule; water